MNXR169270: reaction in the MetaNetX namespace

Reaction: a fatty acid + long chain acyl-3-O-beta-D-galactosyl-sn-glycerol = long chain 1,2-diacyl-3-O-beta-D-galactosyl-sn-glycerol + H2O
Not balanced or not checked.
Compounds:
- a fatty acid (MNXM1371144; chebi:28868), CO2*, charge -1, SMILES [*]C(=O)[O-]
- long chain acyl-3-O-beta-D-galactosyl-sn-glycerol (MNXM163425; chebi:90770), C9H16O8*2, charge 0, SMILES [*]OC[C@H](CO[C@@H]1O[C@H](CO)[C@H](O)[C@H](O)[C@H]1O)O[*]
- long chain 1,2-diacyl-3-O-beta-D-galactosyl-sn-glycerol (MNXM162682; chebi:90477), C11H16O10*2, charge 0, SMILES [*]C(=O)OC[C@H](CO[C@@H]1O[C@H](CO)[C@H](O)[C@H](O)[C@H]1O)OC([*])=O
- H2O (WATER; mnx:WATER), H2O, charge 0, SMILES [H]O[H]

The same reaction in each source database:
- Rhea 48700: long chain 1,2-diacyl-3-O-beta-D-galactosyl-sn-glycerol + H2O = long chain acyl-3-O-beta-D-galactosyl-sn-glycerol + a fatty acid + H(+)
